cdhr1a (ZFIN:ZDB-GENE-040924-4)
Organism: Danio rerio
Type: Gene Ontology causal activity model

Annotated activities:
- cdhr1a acts causally upstream of or within retina development in camera-type eye [PMID 30924555]
- cdhr1a acts causally upstream of or within glial cell development [PMID 30924555]